Malonyl-CoA biosynthesis in Rhodopseudomonas palustris (strain TIE-1)

Class: Lipid metabolism

Sub-pathway: malonyl-CoA from acetyl-CoA
Step 1 of 1: Acetyl-coenzyme A carboxylase carboxyl transferase subunit beta, gene accD (Rpal_0074), UniProt B3Q607, EC 2.1.3.15
  N(6)-carboxybiotinyl-L-lysyl-[protein] + acetyl-CoA = N(6)-biotinyl-L-lysyl-[protein] + malonyl-CoA [RHEA:54728]
  Location: Cytoplasm
  Evidence for the pathway: by sequence model
